MNXR118148: conhydrinone reductase

Reaction: a reduced two electron carrier + conhydrinone = conhydrine + Acceptor
Not balanced or not checked.
Compounds:
- a reduced two electron carrier (MNXM36; metacycM:Donor-H2), H4*, charge 0, SMILES [H][*]([H])([H])[H]
- conhydrinone (MNXM97500; chebi:139381), C8H15NO, charge 0, SMILES CCC(=O)C1CCCCN1
- conhydrine (MNXM741780; metacycM:CPD-14511), C8H18NO, charge 1, SMILES CCC(O)C1CCCC[NH2+]1
- Acceptor (MNXM8975; keggC:C00028)
EC numbers: 1.1.99

The same reaction in each source database:
- MetaCyc RXN-13526 (conhydrinone reductase): conhydrine + an oxidized electron carrier <= conhydrinone + a reduced two electron carrier
- ModelSEED rxn47289 (conhydrinone reductase): Acceptor + (+)-conhydrine = Donor-H2 + conhydrinone
